Coagulation (SMP0000586, PW000562)

Organism: Homo sapiens
Category: Protein Pathway / Stress-Activated Signaling

Description
Blood coagulation can be initiated by either an extrinsic or an intrinsic pathway, resulting in a cascade of serine protease activation that ultimately leads to the formation of thrombin, which converts soluble fibrinogen to an insoluble fibrin clot. The extrinsic, or tissue factor, pathway is initiated upon vascular injury, when the membrane-bound protein tissue factor (TF) comes into contact with factor VII or VIIa in plasma. The TF-VIIa complex is the strongest known activator of the coagulation cascade, and converts factors IX and X to IXa and Xa, respectively. Factors VII, IX, and X are vitamin-K-dependent proteins produced in the liver. In the intrinsic, or contact, pathway, injury exposes collagen to the bloodstream where is binds to factor XII and activates it to XIIa. Factor XIIa converts prekallikrein to kallikrein and factor XI to XIa. Both the extrinsic and intrinsic pathways result in the activation of factor IX to IXa, which forms the 'tenase' complex with factor VIIIa, calcium and phospholipids. This complex converts factor X to Xa and is important in haemostasis. Factor Xa complexes with factor Va (which functions as a non-enzymatic cofactor), calcium and a phospholipid membrane surface to form what is called the prothrombinase complex, which converts prothrombin to thrombin. Thrombin converts soluble fibrinogen to insoluble fibrin polymer, which is stabilized by cross-linking by coagulation factor XIIIa.

Proteins
Coagulation factor V (F5, P12259); Plasminogen (PLG, P00747); Coagulation factor X (F10, P00742); Vitamin K epoxide reductase complex subunit 1 (VKORC1, Q9BQB6); Fibrinogen gamma chain (FGG, P02679); Coagulation factor VII (F7, P08709); Coagulation factor VIII (F8, P00451); Coagulation factor IX (F9, P00740); Tissue factor (F3, P13726); Collagen alpha-1(I) chain (COL1A1, P02452); Coagulation factor XII (F12, P00748); Coagulation factor XIII A chain (F13A1, P00488); Precursors of Prothrombin and coagulation factors VII, IX, ad X (F2, P00734); Prothrombin and coagulation factors VII, IX and X (F2, P00734); Coagulation factor XI (F11, P03951); Prothrombin (F2, P00734); Plasma kallikrein (KLKB1, P03952); Tissue-type plasminogen activator (PLAT, P00750); Coagulation factor XIII B chain (F13B, P05160); Fibrinogen alpha chain (FGA, P02671); Fibrinogen beta chain (FGB, P02675); Vitamin K-dependent gamma-carboxylase (GGCX, P38435)

Metabolites
Reduced Vitamin K (phylloquinone); Vitamin K1 2,3-epoxide

Steps
1. Plasminogen (PLG) => Plasminogen (PLG) (the change is not specified); catalysed by Tissue-type plasminogen activator (PLAT); EC 3.4.21.68; in Extracellular Space
2. Coagulation factor V (F5) => Coagulation factor V (F5) (the change is not specified); catalysed by Prothrombin (F2); EC 3.4.21.5; in Extracellular Space
3. Coagulation factor VIII (F8) => Coagulation factor VIII (F8) (the change is not specified); catalysed by Prothrombin (F2); EC 3.4.21.5; in Extracellular Space
4. Coagulation factor X (F10) => Coagulation factor X (F10) (the change is not specified); catalysed by Tenase complex (F8, F9), Tissue factor:Coagulation factor VIIa (F7, F3); EC 3.4.21.22; in Extracellular Space
5. Prothrombin (F2) => Prothrombin (F2) (the change is not specified); in Extracellular Space
6. Coagulation factor XI (F11) => Coagulation factor XI (F11) (the change is not specified); catalysed by Coagulation factor XII (F12); EC 3.4.21.38
7. Coagulation factor IX (F9) => Coagulation factor IX (F9) (the change is not specified); catalysed by Coagulation factor XI (F11); EC 3.4.21.27; in Extracellular Space
8. Precursors of Prothrombin and coagulation factors VII, IX, ad X (F2) => Prothrombin and coagulation factors VII, IX and X (F2); catalysed by Vitamin K-dependent gamma-carboxylase (GGCX); EC 4.1.1.90; in Extracellular Space
9. Transport: Prothrombin and coagulation factors VII, IX and X (F2) => Prothrombin and coagulation factors VII, IX and X (F2)
10. Fibrinogen (FGA, FGB, FGG) => Fibrin (loose) (FGA, FGB, FGG); catalysed by Prothrombin (F2); EC 3.4.21.5; in Extracellular Space
11. Fibrin (loose) (FGA, FGB, FGG) => Fibrin (mesh) (FGA, FGB, FGG); catalysed by Coagulation factor XIIIa (F13B, F13A1); EC 2.3.2.13; in Extracellular Space
12. Fibrin (mesh) (FGA, FGB, FGG) => Fibrin degradation products (FGA, FGB, FGG); catalysed by Plasminogen (PLG); EC 3.4.21.7; in Extracellular Space
13. Reduced Vitamin K (phylloquinone) => Vitamin K1 2,3-epoxide; catalysed by Vitamin K-dependent gamma-carboxylase (GGCX); EC 4.1.1.90
14. Vitamin K1 2,3-epoxide => Reduced Vitamin K (phylloquinone); catalysed by Vitamin K epoxide reductase complex subunit 1 (VKORC1); EC 1.1.4.1

Regulation
Activation (+): Collagen alpha-1(I) chain (COL1A1) [Extracellular Space]; Coagulation factor XII (F12) [Extracellular Space]; XII activated to XIIa by Collagen
Activation (+): Coagulation factor XII (F12) [Extracellular Space]; XII activated to XIIa by Plasma kallikrein; Plasma kallikrein (KLKB1) [Extracellular Space]
Activation (+): Coagulation factor XII (F12) [Extracellular Space]; Plasma prekallikrein activated to Plasma kallikrein by XIIa; Plasma kallikrein (KLKB1) [Extracellular Space]; Plasma kallikrein (KLKB1)
Activation (+): Coagulation factor XIII B chain (F13B); Coagulation factor XIIIa (F13B, F13A1); Coagulation factor XIII A chain (F13A1); Coagulation factor XIII A and B activate to Coagulation factor XIIIa
Activation (+): Tissue factor:Coagulation factor VIIa (F7, F3); Coagulation factor VII (F7); Tissue factor (F3); Activate Coagulatin factor VII to VIIa by binding to Tissue Factor

Linked pathways
Activate Coagulatin factor VII to VIIa by binding to Tissue Factor; Coagulation factor XIII A and B activate to Coagulation factor XIIIa; XII activated to XIIa by Collagen; XII activated to XIIa by Plasma kallikrein; Plasma prekallikrein activated to Plasma kallikrein by XIIa

References
PMID 19372258, PMID 12787532, PMID 2888762, PMID 15372022, PMID 3754331, PMID 9443882, PMID 2843432, PMID 2339700, PMID 3521732, PMID 11031105, PMID 14702039, PMID 6959130